Serinc1, serine incorporator 1 (Rattus norvegicus)

Lipid-related gene in the LIPID MAPS Proteome Database (LMP013121). Gene ID 294421. UniProt Q7TNK0.

Synonyms: Tde2; Tde1l; LRRGT00191;
Alternate names: serine incorporator 1; tumor differentially expressed 1, like; tumor differentially expressed protein 2;
Map Location: 20q11
Summary: human homolog is a central nervous system specific transmembrane protein [RGD, Feb 2006]
Function: Enhances the incorporation of serine into phosphatidylserine and sphingolipids
Induction: Up-regulated by kainate treatment in neuronal cell layers of the hippocampus
Similarity: Belongs to the TDE1 family
Subcellular Location: Endoplasmic reticulum membrane ; Multi-pass membrane protein .
Subunit: Interacts with SPTLC1
Tissue Specificity: Detected in brain cortex, hippocampus and cerebellar granule cell layer
GO function: L-serine transmembrane transporter activity (IDA)
GO process: L-serine transport (IDA); phosphatidylserine metabolic process (IDA); phospholipid biosynthetic process (IEA); positive regulation of transferase activity (IDA); sphingolipid metabolic process (IDA)
GO component: endoplasmic reticulum membrane (IDA); extracellular vesicular exosome (IEA); integral component of membrane (IEA); plasma membrane (IDA)
Domains: Serine incorporator 1; Serine incorporator/TMS membrane protein